C1b-C6a:*-O6a:C2c+O1a-C2c+O6a
KEGG reaction class RC02562 (atom-type changes at the reaction centre, the different atoms and the matched atoms)

## Substrate-product pairs
- Germacra-1(10),4,11(13)-trien-12-ol / Germacrene A acid

## Reactions
- Germacra-1(10),4,11(13)-trien-12-ol + 2 [Reduced NADPH---hemoprotein reductase] + 2 Oxygen <=> Germacrene A acid + 2 [Oxidized NADPH---hemoprotein reductase] + 3 H2O (R09548)

## Pathways
- Sesquiterpenoid and triterpenoid biosynthesis (rn00909)
- Biosynthesis of secondary metabolites (rn01110)

## Orthologs
- germacrene A oxidase [EC:1.14.14.95] (K15800)
